# NAC domain-containing protein
KEGG ortholog K28549
Symbol: NTL8

## Genes in model organisms
- Arabidopsis thaliana (thale cress): NTL8, NAC060, NAC089
